Organism: Salmonella paratyphi A (strain ATCC 9150 / SARB42)

Sub-pathway: S-adenosylmethioninamine from S-adenosyl-L-methionine
Step 1 of 1: S-adenosylmethionine decarboxylase proenzyme, gene speD (SPA0168), UniProt Q5PDA1, EC 4.1.1.50
  S-adenosyl-L-methionine + H(+) = S-adenosyl 3-(methylsulfanyl)propylamine + CO2 [RHEA:15981]
  Cofactors: pyruvate
  Function: Catalyzes the decarboxylation of S-adenosylmethionine to S-adenosylmethioninamine (dcAdoMet), the propylamine donor required for the synthesis of the polyamines spermine and spermidine from the diamine putrescine.
  Evidence for the pathway: by sequence model

Pathway: S-adenosylmethioninamine biosynthesis (amine and polyamine biosynthesis) in Salmonella paratyphi A (strain ATCC 9150 / SARB42).
